TAGLN2: innate immunity interactions
Curated in InnateDB. Organism: Homo sapiens.

IL7R interacts with TAGLN2 (physical association). anti bait coimmunoprecipitation, CD4-positive helper T cell, PMID 20167604
TAGLN2 interacts with Stat3 (physical association). pull down, epithelial cell, embryonic kidney cell line, PMID 24013128